Pathway figure: Current models for mitochondrial longevity
Paper: Searching for the elusive mitochondrial longevity signal in C. elegans. Christopher F Bennett, et al. Worm. 2014 Jul-Sep;3(3):e959404. PMC4588544, Figure 3
Automatic matches of the figure's words to Homo sapiens gene names (unchecked): TAF4, MTOR, EIF2A

Caption: Current models for mitochondrial longevity. Inhibition of ETC function can lead to increased level of ROS (red circles), which can induce lifespan extension. One effect of this ROS production is stabilization of the hypoxia-inducible transcription factor HIF-1 and activation of the intrinsic apoptotic pathway. Protein misfolding in the mitochondria causes induction of the UPRmt and inhibition of translation by the kinase GCN-2. This concerted mechanisms promotes protein homeostasis in the mitochondria. Other factors have also been implicated in lifespan extension following inhibition of mitochondrial function including AMPK, the homebox protein CEH-23, the p53 homolog CEP-1, and other transcription and signaling factors.
